MNXR131129: ADP-ribose diphosphatase

Reaction: ADP-alpha-D-mannose (MNXM1104866) + H2O (WATER) = D-Mannose 5-phosphate (MNXM167570) + AMP (MNXM728294)
Not balanced or not checked.
Compounds:
- ADP-alpha-D-mannose (MNXM1104866; chebi:28845), C16H25N5O15P2, charge 0, SMILES NC1=C2N=CN([C@@H]3O[C@H](COP(=O)(O)OP(=O)(O)O[C@H]4O[C@H](CO)[C@@H](O)[C@H](O)[C@@H]4O)[C@@H](O)[C@H]3O)C2=NC=N1
- H2O (WATER; mnx:WATER), H2O, charge 0, SMILES [H]O[H]
- D-Mannose 5-phosphate (MNXM167570; sabiorkM:27433)
- AMP (MNXM728294; chebi:456215), C10H12N5O7P, charge -2, SMILES NC1=NC=NC2=C1N=CN2[C@@H]1O[C@H](COP(=O)([O-])[O-])[C@@H](O)[C@H]1O
EC numbers: 3.6.1.13 (ADP-ribose diphosphatase)

The same reaction in each source database:
- SABIO-RK 12170: H2O + ADPmannose = AMP + D-Mannose 5-phosphate
